# probable class III pyridoxal phosphate-dependent aminotransferase (PA0530)

Organism: Pseudomonas aeruginosa PAO1
Location: Cytoplasmic Membrane
Specific function: catalytic activity, pyridoxal phosphate binding, transaminase activity